POLG (polymerase (DNA directed), gamma)
Signalling relations curated in SPIKE. Organism: Homo sapiens.

- Member of: mitochondrial POLG (complex)
- Interacts with: POLG2 (Y2H) [PMID 17145710, 17762861]